MUC7 (mucin 7, secreted)
Signalling relations curated in SPIKE. Organism: Homo sapiens.

- Interacts with: HEXIM1 (Y2H) [PMID 16203048]; PRH1 (Y2H) [PMID 17145710]; PRDX3 (Y2H) [PMID 16203048]; SMR3B (Y2H) [PMID 16203048, 17145710]; LAMA5 (Y2H) [PMID 16203048, 17145710]; PRR4 (Y2H) [PMID 16203048, 17145710]; AMY1C (Y2H) [PMID 16203048]; PFN2 (Y2H) [PMID 17145710]; AMY1A (Y2H) [PMID 17145710]; LTF (IP) [PMID 16189514]; HTN1 (Y2H) [PMID 17145710]; STATH (Y2H) [PMID 17145710]; HTN3 (Y2H) [PMID 16203048, 17145710]